Canonical and non-canonical Wnt signaling pathways
Glia and Neural Stem and Progenitor Cells of the Healthy and Ischemic Brain: The Workplace for the Wnt Signaling Pathway. Tomas Knotek, et al. Genes (Basel). 2020 Jul;11(7):804. PMC7397164, F1

Overview of the canonical and non-canonical Wnt signaling pathways. (A) β-catenin-dependent signaling is activated by binding of a canonical Wnt ligand to the frizzled (FZD) receptor and the low-density lipoprotein receptor-related protein 5/6 (LRP5/6) co-receptor. Subsequently, β-catenin is released from the destruction complex and translocated to the nucleus, where it forms a complex with the T-cell factor/lymphoid enhancer-binding factor (TCF/LEF) proteins in order to activate transcription of the Wnt-responsive genes; (B) Activation of the non-canonical—β-catenin-independent—Wnt signaling branches influences cell properties and results in transcription of alternative Wnt target genes. In addition, in some cells non-canonical signaling inhibits β-catenin-mediated transcription. A more detailed description of the pathways is given in the text. Abbreviations: AP1, activator protein 1; APC, adenomatous polyposis coli; AXIN, axis inhibition; β-CAT, β-catenin; β-TrCP, β-transducin repeats-containing protein; C-JUN, transcription factor C-JUN; Ca2+, calcium; CaMKII, Ca2+/calmodulin-dependent protein kinase II; CDC42, GTPase CDC42; CK1, casein kinase 1; DAAM1, DVL-associated activator of morphogenesis 1; DAG, diacylglycerol; DKK, dickkopf; DVL, dishevelled; ER, endoplasmic reticulum; GSK3β, glycogen synthase kinase 3β; IP3, inositol trisphosphate; JNK, c-Jun N-terminal kinase; NFAT, nuclear factor of activated T-cells; NLK, nemo-like kinase; P, phosphorylation; PCP, planar cell polarity; PKC, protein kinase C; PLC, phospholipase C; RAC1, Rac family small GTPase 1; RhoA, Ras homolog family member A; ROCK, Rho-associated kinase; ROR, receptor tyrosine kinase ROR; RYK, receptor tyrosine kinase RYK; sFRP, secreted FZD-related proteins; TLE, transducin-like enhancer of split; Ub, ubiquitination; WIF, Wnt inhibitory factor.

Possible Homo sapiens genes, matched automatically to the figure's text: LRP6, LRP5, RYK, DAAM1, APC, RAC1, CDC42, RHOA, CAT, NLK
